tunicamycin biosynthesis

9 reactions in ModelSEED biochemistry, ordered through shared intermediates.

1. Uridine triphosphate pyrophosphohydrolase (rxn00463): H2O + UTP => PPi + H+ + UMP. EC 3.6.1.19, 3.6.1.8; dG'0 -9.5 +/- 1.6 kcal/mol (dGPredictor)
2. Uridine 5'-monophosphate phosphohydrolase (rxn00708): H2O + UMP => Phosphate + Uridine. EC 3.1.3.5
3. unnamed reaction (rxn42508): Uridine + UDP-6-deoxy-5,6-ene-GalNAc <=> UDP-N-acetyl-tunicaminyl-uracil. EC 4.1.99.M2; dG'0 0.8 +/- 0.8 kcal/mol (eQuilibrator)
4. unnamed reaction (rxn44179): H2O + UDP-N-acetyl-tunicaminyl-uracil => UDP + H+ + N-acetyl-tunicaminyl-uracil. EC 3.6.1.M1; dG'0 -5.1 +/- 0.4 kcal/mol (eQuilibrator)
5. unnamed reaction (rxn46032): UDP-N-acetylglucosamine + N-acetyl-tunicaminyl-uracil <=> UDP + H+ + GlcNAc-N-acetyl-tunicaminyl-uracil. EC 2.4.1.M16
6. unnamed reaction (rxn42034): H2O + GlcNAc-N-acetyl-tunicaminyl-uracil <=> Acetate + GlcNAc-tunicaminyl-uracil. EC 3.5.1.M4; dG'0 -3.3 +/- 0.6 kcal/mol (eQuilibrator)
7. unnamed reaction (rxn43759): Acyl-[acyl-carrier protein] + GlcNAc-tunicaminyl-uracil <=> H+ + ACP + Tunicamycin. EC 2.3.1.M33
8. unnamed reaction (rxn40811): UDP-N-acetylglucosamine => H2O + UDP-6-deoxy-5,6-ene-GlcNAc. EC 4.2.1.M11
9. unnamed reaction (rxn43001): UDP-6-deoxy-5,6-ene-GlcNAc <=> UDP-6-deoxy-5,6-ene-GalNAc. EC 5.1.3.M3; dG'0 0.0 +/- 0.0 kcal/mol (eQuilibrator)

Classes: Antibiotic Biosynthesis; Secondary Metabolite Biosynthesis